glycine biosynthesis I

Organism: Saccharomyces cerevisiae S288C
Source: YeastPathways SGD 22.5

Steps:
1. L-serine + a tetrahydrofolate <=> glycine + a 5,10-methylenetetrahydrofolate + H2O (EC 2.1.2.1; GLYOHMETRANS-RXN)
   enzyme: glycine hydroxymethyltransferase, encoded by SHM1 (YBR263W); evidence: experimental, PMID 8132653
   enzyme: serine hydroxymethyltransferase, encoded by SHM2 (YLR058C); evidence: experimental, PMID 8132653

Genes (2): SHM1, SHM2

Identifier: GLYSYN-PWY
Pathway class: Glycine Biosynthesis
Linked pathways: glycine -> glutathione biosynthesis; L-serine -> L-serine biosynthesis I
References: PMID 7498764
